Cytoprotective Mechanisms of HO-1: Heme oxygenase 1 is an enzyme responsible for the breakdown of heme into Fe²⁺, CO, and bilirubin, which is subsequently converted to bilirubin by BVR
The NRF-2/HO-1 Signaling Pathway: A Promising Therapeutic Target for Metabolic Dysfunction-Associated Steatotic Liver Disease. Na Li, et al. J Inflamm Res. 2024;17(NA). PMC11542495, F2

The Cytoprotective Mechanisms of HO-1: Heme oxygenase 1 is an enzyme responsible for the breakdown of heme into Fe²⁺, CO, and bilirubin, which is subsequently converted to bilirubin by BVR. This process also involves the participation of NADPH and is associated with the regulation of ferroptosis. As shown in the upper right corner of the figure, when free heme accumulates, Nrf2 dissociates from Keap1 and translocates to the nucleus, promoting the expression of HO-1. Additionally, free heme recruits the E3 ubiquitin ligase component Fbxo22, facilitating the degradation of Bach1, an inhibitor of HO-1. Following ubiquitination, Bach1 is degraded via the proteasome pathway

Automatic matches of the figure's words to Homo sapiens gene names (unchecked): KEAP1, BACH1, FBXO22
